Organism: Escherichia fergusonii (strain ATCC 35469 / DSM 13698 / CCUG 18766 / IAM 14443 / JCM 21226 / LMG 7866 / NBRC 102419 / NCTC 12128 / CDC 0568-73)

Sub-pathway: D-fructose 6-phosphate from N-acetylneuraminate
Step 1 of 5: N-acetylneuraminate lyase, gene nanA (EFER_3196), UniProt B7LRJ3, EC 4.1.3.3
  aceneuramate = aldehydo-N-acetyl-D-mannosamine + pyruvate [RHEA:23296]
  Location: Cytoplasm
  Evidence for the pathway: by sequence model
Step 2 of 5: N-acetylmannosamine kinase, gene nanK (EFER_3193), UniProt B7LRJ0, EC 2.7.1.60
  an N-acyl-D-mannosamine + ATP = an N-acyl-D-mannosamine 6-phosphate + ADP + H(+) [RHEA:23832]
  Function: Catalyzes the phosphorylation of N-acetylmannosamine (ManNAc) to ManNAc-6-P.
  Evidence for the pathway: by sequence model
Step 3 of 5: N-acetylmannosamine-6-phosphate 2-epimerase, gene nanE (EFER_3194), UniProt B7LRJ1, EC 5.1.3.9
  an N-acyl-D-mannosamine 6-phosphate => an N-acyl-D-glucosamine 6-phosphate [RHEA:23932]
  aldehydo-N-acetyl-D-mannosamine 6-phosphate => N-acetyl-D-glucosamine 6-phosphate [RHEA:25257]
  Evidence for the pathway: by sequence model
Step 5 of 5: Glucosamine-6-phosphate deaminase, gene nagB (EFER_2431), UniProt B7LKT5, EC 3.5.99.6
  alpha-D-glucosamine 6-phosphate + H2O = beta-D-fructose 6-phosphate + NH4(+) [RHEA:12172]
  Regulation: Allosterically activated by N-acetylglucosamine 6-phosphate (GlcNAc6P).
  Function: Catalyzes the reversible isomerization-deamination of glucosamine 6-phosphate (GlcN6P) to form fructose 6-phosphate (Fru6P) and ammonium ion.
  Evidence for the pathway: by sequence model

Pathway: N-acetylneuraminate degradation (amino-sugar metabolism) in Escherichia fergusonii (strain ATCC 35469 / DSM 13698 / CCUG 18766 / IAM 14443 / JCM 21226 / LMG 7866 / NBRC 102419 / NCTC 12128 / CDC 0568-73).
